30-hydroxytriacontanoyl-CoA (cpd48091) in ModelSEED biochemistry

formula C51H90N7O18P3S, charge -4, mass 1214.289; SMILES CC(C)(COP(=O)([O-])OP(=O)([O-])OC[C@H]1O[C@@H](n2cnc3c(N)ncnc32)[C@H](O)[C@@H]1OP(=O)([O-])[O-])[C@@H](O)C(=O)NCCC(=O)NCCSC(=O)CCCCCCCCCCCCCCCCCCCCCCCCCCCCCO; InChIKey XYMKIFNMGQYZCN-XFQHPCEUSA-J

Synonyms: omega-hydroxymelissoyl-CoA; omega-hydroxytriacontanoyl-CoA

MetaCyc CPD-22025

Formed in:
- ATP + CoA + omega-hydroxy-triacontanoate <=> PPi + AMP + 30-hydroxytriacontanoyl-CoA (rxn59406)
Consumed in:
- Sphingoid + 30-hydroxytriacontanoyl-CoA <=> CoA + H+ + N-(30-hydroxytriacontanoyl)-sphing-4-enine (rxn57263)
- Phytosphingosine + 30-hydroxytriacontanoyl-CoA <=> CoA + H+ + N-(30-hydroxytriacontanoyl)-phytosphingosine (rxn58921)
- Sphinganine + 30-hydroxytriacontanoyl-CoA <=> CoA + H+ + N-(30-hydroxytriacontanoyl)-sphinganine (rxn59392)
- (6R)-6-hydroxysphingosine + 30-hydroxytriacontanoyl-CoA <=> CoA + H+ + N-(30-hydroxytriacontanoyl)-(6R)-6-hydroxysphingosine (rxn60050)